Curated chemical-gene interactions, Comparative Toxicogenomics Database
Organism: Rattus norvegicus

The compound results in decreased expression of mRNA:
- Cyp2b1, Cyp2b2, Cyp2c11, Cyp3a2, Cyp3a23-3a1 (PMID 15788368)
- Cyp4a1, Cyp4a2, Cyp4a3, Ppara (PMID 15585952)

The compound results in decreased activity of protein:
- Ache, Maob (PMID 39703340)
- Cat (PMID 37813177)

The compound results in increased activity of protein:
- Ache (PMID 37813177)
- CYP1A (PMID 15822858)
- Cyp1a1 (PMID 20308224)

The compound results in increased expression of mRNA:
- Cyp1a1 (PMID 18418879)
- Nqo1 (PMID 20308224)

The compound results in increased expression of protein:
- Cyp1a1 (PMID 18418879)
- Cyp1a2 (PMID 20308224)

Interactions in context:
- [metanil yellow co-treated with malachite green co-treated with the compound] results in increased activity of ACHE protein (PMID 37813177)
- [the compound binds to AHR protein] inhibits the reaction [[Clofibric Acid binds to PPARA protein] which results in decreased activity of CYP2C11 protein] (PMID 15788368)
- [the compound binds to AHR protein] inhibits the reaction [[Clofibric Acid binds to PPARA protein] which results in decreased expression of CYP2C11 mRNA] (PMID 15788368)
- [the compound binds to AHR protein] inhibits the reaction [[Clofibric Acid binds to PPARA protein] which results in decreased expression of CYP2C11 protein] (PMID 15788368)
- [the compound binds to AHR protein] inhibits the reaction [[Clofibric Acid binds to PPARA protein] which results in increased activity of CYP2B1 protein] (PMID 15788368)
- [the compound binds to AHR protein] inhibits the reaction [[Clofibric Acid binds to PPARA protein] which results in increased activity of CYP2B2 protein] (PMID 15788368)
- [the compound binds to AHR protein] inhibits the reaction [[Clofibric Acid binds to PPARA protein] which results in increased activity of CYP3A23-3A1 protein] (PMID 15788368)
- [the compound binds to AHR protein] inhibits the reaction [[Clofibric Acid binds to PPARA protein] which results in increased activity of CYP3A2 protein] (PMID 15788368)
- [the compound binds to AHR protein] inhibits the reaction [[Clofibric Acid binds to PPARA protein] which results in increased expression of CYP2B1 mRNA] (PMID 15788368)
- [the compound binds to AHR protein] inhibits the reaction [[Clofibric Acid binds to PPARA protein] which results in increased expression of CYP2B1 protein] (PMID 15788368)
- [the compound binds to AHR protein] inhibits the reaction [[Clofibric Acid binds to PPARA protein] which results in increased expression of CYP2B2 mRNA] (PMID 15788368)
- [the compound binds to AHR protein] inhibits the reaction [[Clofibric Acid binds to PPARA protein] which results in increased expression of CYP2B2 protein] (PMID 15788368)
- [the compound binds to AHR protein] inhibits the reaction [[Clofibric Acid binds to PPARA protein] which results in increased expression of CYP3A23-3A1 mRNA] (PMID 15788368)
- [the compound binds to AHR protein] inhibits the reaction [[Clofibric Acid binds to PPARA protein] which results in increased expression of CYP3A23-3A1 protein] (PMID 15788368)
- [the compound binds to AHR protein] inhibits the reaction [[Clofibric Acid binds to PPARA protein] which results in increased expression of CYP3A2 mRNA] (PMID 15788368)
- [the compound binds to AHR protein] inhibits the reaction [[Clofibric Acid binds to PPARA protein] which results in increased expression of CYP3A2 protein] (PMID 15788368)
- [the compound binds to AHR protein] which results in decreased activity of CYP2C11 protein (PMID 15788368)
- the compound binds to and results in increased activity of AHR protein (PMID 15585952, 15788368)
- [metanil yellow co-treated with malachite green co-treated with the compound] results in decreased activity of CAT protein (PMID 37813177)
- the compound results in decreased expression of and results in decreased activity of CYP2B1 protein (PMID 15788368)
- the compound results in decreased expression of and results in decreased activity of CYP2B2 protein (PMID 15788368)
- the compound results in decreased expression of and results in decreased activity of CYP2C11 protein (PMID 15788368)
- the compound results in decreased expression of and results in decreased activity of CYP3A2 protein (PMID 15788368)
- the compound results in decreased expression of and results in decreased activity of CYP3A23-3A1 protein (PMID 15788368)

Effects on cell and tissue processes:
- [metanil yellow co-treated with malachite green co-treated with the compound] results in increased acetylcholinesterase activity, in Hippocampus (PMID 37813177)
- [[metanil yellow co-treated with malachite green co-treated with the compound] results in increased acetylcholinesterase activity] which results in increased activity of ACHE protein, in Hippocampus (PMID 37813177)
- the compound results in increased acetylcholinesterase activity, in Frontal Lobe (PMID 37813177)
- the compound results in increased acetylcholinesterase activity, in Hippocampus (PMID 37813177)
- [the compound results in increased acetylcholinesterase activity] which results in increased activity of ACHE protein, in Frontal Lobe (PMID 37813177)
- [the compound results in increased acetylcholinesterase activity] which results in increased activity of ACHE protein, in Hippocampus (PMID 37813177)
- [metanil yellow co-treated with malachite green co-treated with the compound] results in increased apoptotic chromosome condensation, in Frontal Lobe (PMID 37813177)
- [metanil yellow co-treated with malachite green co-treated with the compound] results in increased apoptotic chromosome condensation, in Hippocampus (PMID 37813177)
- the compound results in increased apoptotic chromosome condensation, in Frontal Lobe, Neurons (PMID 37813177)
- the compound results in increased apoptotic chromosome condensation, in Hippocampus, Neurons (PMID 37813177)
- [metanil yellow co-treated with malachite green co-treated with the compound] results in decreased catalase activity, in Frontal Lobe (PMID 37813177)
- [[metanil yellow co-treated with malachite green co-treated with the compound] results in decreased catalase activity] which results in decreased activity of CAT protein, in Frontal Lobe (PMID 37813177)
- [[metanil yellow co-treated with malachite green co-treated with the compound] results in increased detection of oxidative stress] which results in decreased catalase activity, in Frontal Lobe (PMID 37813177)
- [[[metanil yellow co-treated with malachite green co-treated with the compound] results in increased detection of oxidative stress] which results in decreased catalase activity] which results in decreased activity of CAT protein, in Frontal Lobe (PMID 37813177)
- the compound results in decreased catalase activity, in Frontal Lobe (PMID 37813177)
- [the compound results in decreased catalase activity] which results in decreased activity of CAT protein, in Frontal Lobe (PMID 37813177)
- [the compound results in increased detection of oxidative stress] which results in decreased catalase activity, in Frontal Lobe (PMID 37813177)
- [[the compound results in increased detection of oxidative stress] which results in decreased catalase activity] which results in decreased activity of CAT protein, in Frontal Lobe (PMID 37813177)
- [metanil yellow co-treated with malachite green co-treated with the compound] results in increased detection of oxidative stress, in Frontal Lobe (PMID 37813177)
- [[metanil yellow co-treated with malachite green co-treated with the compound] results in increased detection of oxidative stress] which results in decreased abundance of Glutathione, in Frontal Lobe (PMID 37813177)
- [[metanil yellow co-treated with malachite green co-treated with the compound] results in increased detection of oxidative stress] which results in decreased abundance of Glutathione, in Hippocampus (PMID 37813177)
- [[metanil yellow co-treated with malachite green co-treated with the compound] results in increased detection of oxidative stress] which results in decreased activity of CAT protein, in Frontal Lobe (PMID 37813177)
- [[metanil yellow co-treated with malachite green co-treated with the compound] results in increased detection of oxidative stress] which results in decreased superoxide dismutase activity, in Frontal Lobe (PMID 37813177)
- [[metanil yellow co-treated with malachite green co-treated with the compound] results in increased detection of oxidative stress] which results in increased abundance of Malondialdehyde, in Frontal Lobe (PMID 37813177)
- the compound results in increased detection of oxidative stress, in Frontal Lobe (PMID 37813177)
- [the compound results in increased detection of oxidative stress] which results in decreased abundance of Glutathione, in Frontal Lobe (PMID 37813177)
- [the compound results in increased detection of oxidative stress] which results in decreased abundance of Glutathione, in Hippocampus (PMID 37813177)
- [the compound results in increased detection of oxidative stress] which results in decreased activity of CAT protein, in Frontal Lobe (PMID 37813177)
- [the compound results in increased detection of oxidative stress] which results in decreased superoxide dismutase activity, in Frontal Lobe (PMID 37813177)
- [the compound results in increased detection of oxidative stress] which results in increased abundance of Malondialdehyde, in Frontal Lobe (PMID 37813177)
- [metanil yellow co-treated with malachite green co-treated with the compound] results in decreased learning (PMID 37813177)
- the compound results in decreased learning (PMID 37813177)
- the compound affects locomotory behavior, in Brain (PMID 39703340)
- [metanil yellow co-treated with malachite green co-treated with the compound] results in decreased NADH dehydrogenase (ubiquinone) activity, in Hippocampus (PMID 37813177)
- the compound results in decreased NADH dehydrogenase (ubiquinone) activity, in Brain, Corpus Striatum (PMID 39703340)
- the compound results in decreased NADH dehydrogenase (ubiquinone) activity, in Frontal Lobe (PMID 37813177)
- the compound results in decreased NADH dehydrogenase (ubiquinone) activity, in Hippocampus (PMID 37813177)
- the compound results in increased negative regulation of catalase activity, in Brain, Corpus Striatum (PMID 39703340)
- the compound results in increased negative regulation of glutathione biosynthetic process, in Brain, Corpus Striatum (PMID 39703340)
- the compound results in increased negative regulation of superoxide dismutase activity, in Brain, Corpus Striatum (PMID 39703340)
- the compound results in increased positive regulation of lipid catabolic process, in Brain, Corpus Striatum (PMID 39703340)
- the compound results in decreased short-term memory (PMID 37813177)
- [metanil yellow co-treated with malachite green co-treated with the compound] results in decreased succinate dehydrogenase (ubiquinone) activity, in Frontal Lobe (PMID 37813177)
- [metanil yellow co-treated with malachite green co-treated with the compound] results in decreased succinate dehydrogenase (ubiquinone) activity, in Hippocampus (PMID 37813177)
- the compound results in decreased succinate dehydrogenase (ubiquinone) activity, in Frontal Lobe (PMID 37813177)
- the compound results in decreased succinate dehydrogenase (ubiquinone) activity, in Hippocampus (PMID 37813177)
- [metanil yellow co-treated with malachite green co-treated with the compound] results in decreased superoxide dismutase activity, in Frontal Lobe (PMID 37813177)
- the compound results in decreased superoxide dismutase activity, in Frontal Lobe (PMID 37813177)

Compound: sudan III (MeSH C033006)
